Data on one enzyme class from the literature (BRENDA) (part 12 of 12)
Reaction: palmitoyl-CoA + L-carnitine = CoA + L-palmitoylcarnitine

KM (mM):
- 0.0052 palmitoyl-CoA; Gallus gallus [Ishii 1985]
- 0.0085 octanoyl-CoA; Gallus gallus [Ishii 1985]
- 0.013 lauroyl-CoA; Gallus gallus [Ishii 1985]
- 0.03 butyryl-CoA; Gallus gallus [Ishii 1985]

Organism:
- embryo; Gallus gallus [Ishii 1985]

Enzyme: EC 2.3.1.21: carnitine O-palmitoyltransferase.

References:
[Ishii 1985] Ishii, S.; Ishii, H.; Suga, T. The presence of peroxisomal carnitine palmitoyltransferase in chick embryo liver (1985), J. Biochem., 98, 747-755.